Organism: Homo sapiens
Type: enzyme
Location: Membrane; Multi-pass membrane protein (Potential)
General function: Involved in folic acid binding
Specific function: Mediates high affinity thiamine uptake, propably via a proton anti-port mechanism. Has no folate transport activity.
Domains: Folate_carrier (PF01770)

Associated metabolites:
L-Cysteine (PMID 17139284, 17016423)

Pathways:
Vitamin digestion and absorption (map04977)

Gene Ontology:
Biological process: thiamine-containing compound metabolic process
Cellular component: plasma membrane; integral to membrane
Component: cell part; membrane
Function: folic acid binding; transmembrane transporter activity; active transmembrane transporter activity; secondary active transmembrane transporter activity; reduced folate carrier activity; binding; carboxylic acid binding; amino acid binding; transporter activity
Molecular function: folic acid binding; reduced folate carrier activity; thiamine uptake transmembrane transporter activity
Process: establishment of localization; transport

References:
PMID 19159218, PMID 15815621, PMID 15489334, PMID 11136550, PMID 11731220, PMID 14770311, PMID 15871139

Protein: Thiamine transporter 2 (gene SLC19A3, UniProt Q9BZV2, HMDBP04914, locus 2q37); also called Solute carrier family 19 member 3, ThTr-2, ThTr2